CTSZ
Organism: Homo sapiens

Complexes listed under this subunit:
- CTSZ x2 [PDB; PDB:1deu, PDB:1ef7]